NRA 0045
organism not stated, Comparative Toxicogenomics Database, MeSH C106996

NRA 0045 binds to protein:
- ADORA1, ADRA2A, ADRA2B, DAT, DRD1, HTR1A, HTR2A, HTR2C (PMID 9223539)

Interactions in context:
- NRA 0045 binds to and results in decreased activity of DRD4 protein (PMID 9179395)
- NRA 0045 binds to and results in decreased activity of HTR2A protein (PMID 9179395)
